TCA cycle in an organism that the file does not name
Subsystem of Published model iCB925, a genome-scale metabolic model of an organism that the file does not name. It holds 1 reaction and 1 gene.
The model file names no subsystems; reactions are grouped by the subsystem or pathway that their identifiers have in BiGG, VMH, KEGG or MetaCyc, so a group may be only a fragment of its pathway.

1. Pyruvate carboxylase (PC), EC 6.4.1.1
   atp + hco3 + pyr -> adp + h + oaa + pi  (cytoplasm)
   Genes: Cbei_4960